Caption: While TGFβ3 blocks proliferation of both HDFs and HKCs, it selectively inhibits migration of HDFs, but not HKCs, due to 7 to 10 fold higher expression of TβRII (). TGFβ3 uses TβRII/TβRI/Smads2/3/Smad4/PKA pathway to transmit its anti-motility signal. The anti-proliferation signaling by TGFβ is beyond the scope of this study. The numbers in “n = ” are arbitrary to reflect the differences in TβR expression in fold between HDFs and HKCs.
Paper: The anti-motility signaling mechanism of TGFβ3 that controls cell traffic during skin wound healing. Arum Han, et al. Biol Open. 2012 Dec 15;1(12):1169-1177. PMC3522877, F8
Pathway figure: TGFB3 in two human skin cell types critical for wound healing
